Deethylatrazine (cpd03967) in ModelSEED biochemistry

formula C6H10ClN5, charge 0, mass 187.0; SMILES CC(C)Nc1nc(N)nc(Cl)n1; InChIKey DFWFIQKMSFGDCQ-UHFFFAOYSA-N

Synonyms: 2-chloro-4-amino-6-isopropylamino-s-triazine; 6-chloro-N-(1-methylethyl)-1,3,5-triazine-2,4-diamine; CIAT

KEGG C06559; MetaCyc CPD-801

Formed in:
- O2 + 2 Atrazine => 2 Acetaldehyde + 2 Deethylatrazine (rxn03851, EC 1.14.15.-)
- O2 + 2 H+ + Atrazine => H2O + Acetaldehyde + Deethylatrazine (rxn20725)
- O2 + Atrazine + Donor-H2 <=> H2O + Acetaldehyde + Deethylatrazine + Acceptor (rxn42386)
Consumed in:
- O2 + 2 Deethylatrazine => 2 Acetone + 2 Deisopropyldeethylatrazine (rxn03854, EC 1.14.15.-)
- H2O + Deethylatrazine <=> H+ + Cl- + 2-hydroxy-4-isopropylamino-6-amino-s-triazine (rxn20727)